RHEA:42764: formate dehydrogenase (coenzyme F420)

Enzyme classification: EC 1.17.98.3, formate dehydrogenase (coenzyme F420)
Equation: oxidized coenzyme F420-(gamma-L-Glu)(n) + formate + 2 H(+) = reduced coenzyme F420-(gamma-L-Glu)(n) + CO2
Participants:
- oxidized coenzyme F420-(gamma-L-Glu)(n): POLYMER:12939; formula C19H19N3O12P(C5H6NO3)n, charge (-3)(-1)n; polymer of CHEBI:133980
- formate: CHEBI:15740; formula CHO2, charge -1; SMILES O=C[O-]
- 2 x H(+) [hydron]: CHEBI:15378; formula H, charge 1; SMILES [H+]
- reduced coenzyme F420-(gamma-L-Glu)(n): POLYMER:14378; formula C19H22N3O12P(C5H6NO3)n, charge (-2)(-1)n; polymer of CHEBI:139511
- CO2 [carbon dioxide]: CHEBI:16526; formula CO2, charge 0; SMILES O=C=O
Status: approved, chemically balanced.
Gene Ontology function: GO:0043794 formate dehydrogenase (coenzyme F420) activity
Cross-references: MetaCyc RXN-15617; KEGG R10797

Enzymes curated in Swiss-Prot (9 proteins, 4 organisms):
- Methanobacterium formicicum: fdhB, F420-dependent formate dehydrogenase subunit beta (P06130; experimental; PMID:2661536, PMID:3801411, PMID:3944055, PMID:6874636, PMID:7061389); fdhA, F420-dependent formate dehydrogenase subunit alpha (P06131; experimental; PMID:2661536, PMID:3801411, PMID:3944055, PMID:6874636, PMID:7061389)
- Methanocaldococcus jannaschii (strain ATCC 43067 / DSM 2661 / JAL-1 / JCM 10045 / NBRC 100440) (Methanococcus jannaschii): fdhA, F420-dependent formate dehydrogenase subunit alpha (P61159; by similarity); fdhB, F420-dependent formate dehydrogenase subunit beta (Q60316; by similarity)
- Methanococcus maripaludis (strain DSM 14266 / JCM 13030 / NBRC 101832 / S2 / LL): fdhB2, F420-dependent formate dehydrogenase 2 subunit beta (F1SVF6; curator inference; PMID:18791018); fdhA2, F420-dependent formate dehydrogenase 2 subunit alpha (F1SVN3; curator inference; PMID:18791018); fdhA1, F420-dependent formate dehydrogenase 1 subunit alpha (Q6LXQ1; curator inference; PMID:18791018); fdhB1, F420-dependent formate dehydrogenase 1 subunit beta (Q6LXQ2; curator inference; PMID:18791018)
- Methanothermobacter thermautotrophicus (Methanobacterium thermoformicicum): fdhB, F420-dependent formate dehydrogenase subunit beta (Q50570; by similarity)

Literature: PMID:18791018, PMID:6874636, PMID:3944055
